lurasidone
Type: synthetic organic, approved drug

Targets:
- 5-HT1A receptor [Htr1a] (agonist, partial agonist; pKi 8.2; rat; PMID 20404009)
- 5-HT2A receptor [Htr2a] (antagonist; pKi 8.7; rat; PMID 20404009)
- 5-HT7 receptor [HTR7] (antagonist; pKi 9.3; human; PMID 20404009)
- α2A-adrenoceptor [ADRA2A] (antagonist; pKi 6.7-7.4; human; PMID 20404009, 35224877)
- α2C-adrenoceptor [ADRA2C] (antagonist; pKi 7.3-8.0; human; PMID 20404009, 35224877)
- D2 receptor [Drd2] (antagonist; pKi 8.8; rat; PMID 20404009)